A drug

[Properties]
* Formula: C29H24F4N2O3
* Exact mass: 524.1723
* Mol weight: 524.50

[Efficacy]
* Antineoplastic

[Targets]
* NR3A1 (ESR1)

[Pathways of the targets]
* Hormone signaling (hsa04081)
* Estrogen signaling pathway (hsa04915)
* Pathways in cancer (hsa05200)

[Class]
* Antineoplastic
* DG01585  Estrogen receptor antagonist

The drug described above: Imlunestrant (USAN)
KEGG drug D12216

[Classification]
* Drug groups > Antineoplastic > DG01585  Estrogen receptor antagonist > DG03177  Imlunestrant
* Target-based classification of drugs > Nuclear receptors > Estrogen like receptors > Estrogen receptor > NR3A1 (ESR1)

[Comment]
* Chemical structure group: DG03177

[Cross-references]
* CAS: 2408840-26-4
* PubChem: 497620629
